Pathway figure: LDOP-1 protected against ethanol-induced gastric mucosal injury via AMPK/mTOR signaling pathway
Paper: Polysaccharides of Dendrobium officinale Kimura & Migo Leaves Protect Against Ethanol-Induced Gastric Mucosal Injury via the AMPK/mTOR Signaling Pathway in Vitro and vivo . Yang Ke, et al. Front Pharmacol. 2020;11:526349. PMC7686799, F12
Candidate Homo sapiens genes, from OCR of the figure and alias matching: PRKAG2, PRKAA1, PRKAA2, PRKAB1, PRKAB2, PRKAG1, PRKAG3, MTOR, BCL2, CASP1, CASP2, CASP8, CASP9, CASP14, CASP12, CASP3, CASP4, CASP5, CASP6, CASP7, CASP10, BAX
